# hsa-miR-1260b

Organism: Homo sapiens
Source: DIANA-TarBase

Experimentally supported targets (21):
- CCDC50 (coiled-coil domain containing 50)
- CKB (creatine kinase B)
- CTNNB1 (catenin beta 1)
- DDX18 (DEAD-box helicase 18)
- FUS (FUS DNA/RNA binding protein)
- GTF3C1 (general transcription factor IIIC subunit 1)
- HMG20A (high mobility group 20A)
- KDM6B (lysine demethylase 6B)
- KIF1C (kinesin family member 1C)
- NUFIP2 (nuclear FMR1 interacting protein 2)
- PACS1 (phosphofurin acidic cluster sorting protein 1)
- PKM (pyruvate kinase M1/2)
- POLR2A (RNA polymerase II subunit A)
- PPM1A (protein phosphatase, Mg2+/Mn2+ dependent 1A)
- PSMA4 (proteasome 20S subunit alpha 4)
- PTBP3 (polypyrimidine tract binding protein 3)
- SETDB1 (SET domain bifurcated histone lysine methyltransferase 1)
- TARDBP (TAR DNA binding protein)
- THAP11 (THAP domain containing 11)
- TNPO1 (transportin 1)
- WDHD1 (WD repeat and HMG-box DNA binding protein 1)
